rotenoid biosynthesis II

Organisms with evidence: Tephrosia vogelii
Source: PlantCyc 17.0

Identifier: PWY-6425
Pathway class: Rotenoid Biosynthesis
Linked pathways: rot-2'-enonate -> rot-2'-enonate biosynthesis
Expected taxonomic range: Fabaceae
References: PMID 11711058, 16332203, 4295606, 568944, 18155613

Summary:
General Background Rotenoid compounds are a class of plant secondary metabolites that derive from isoflavones. They are commonly found in leguminous species, but also occur in other families, such as the Iridiceae (see refs in [PMID 11711058]). These compounds play a role in plant interactions with insects. But, they have also been extracted for use by humans. Several rotenoids also have medicinal qualities. For example, deguelin [PMID 19861542, 18575727, 18089792], tephrosin [PMID 20056314, 17158054] and rotenolone [PMID 15043430, 9520374] seem to have anti-cancer effects. Other rotenoids have important commercial applications. Rotenone, perhaps the most commonly known member of the family, has a long history of use as a fish poison, and it is also the major bioactive component of a commerically available insecticide [PMID 16332203]. Rotenone is also used in scientific experiments due to its ability to interfere with the electron transport chain [PMID 4295606] and it can also interfere with tubulin self-assembly [PMID 568944]. Although rotenone also has anti-cancer effects, [PMID 19442964, 19777565], some studies suggest that rotenone can promote Parkinson's Disease [PMID 18155613]. About This Pathway Radiotracer studies indicate that L-phenylalanine is a precursor of deguelin and roteneone in Tephrosia vogelii. The specific details of the biosynthetic steps between L-phenylalanine and rot-2'-enonate have not been worked out in this species, but, it seems plausible that rot-2'-enonate is produced in the manner identified in two other leguminous species as depicted in the rot-2'-enonate biosynthesis pathway. Interestingly, experiments performed with cell cultures grown under heteotrophic and photomixotrophic culture conditions caused differential accumulation of the four compounds shown in this pathway. This finding could have implications for industrial production of these bioactive substances [LAMBERT93]|.

Steps:
1. rot-2'-enonate + an oxidized electron carrier + H+ => rotenone + a reduced two electron carrier (RXN-9061)
   no enzyme is linked to this step in the database
2. rotenone => rotenolone (RXN-11208)
   no enzyme is linked to this step in the database
3. rot-2'-enonate + H+ + an oxidized electron carrier => deguelin + a reduced two electron carrier (RXN-11206)
   enzyme: deguelin cyclase [Tephrosia vogelii], gene not recorded; inhibited by chloride. Note: Although deguelin cyclase activity has been purified and tested using a seedling extract, the gene encoding the enzyme has not yet been cloned. Based on its biochemical behavior and co-factor requirements, it does not seem likely to belong to the P450 group of enzymes. Rather, it seems to be similar to the non-heme iron protein isopenicillin-N synthase [PMID 6435606]. Although rot-2'-enoate is the precursor to both deguelin and rotenone, this enzyme specifically leads to the formation of the 6-member ring found in deguelin. Assays performed using a filtered seedling extract did not indicate that this enzyme requires NAD+ or NADH, however, additional experiments using a partially purified enzyme did reveal a requirement for oxygen. Metal chelators were able to diminish the activity of another purified enzyme extract which fits the hypothesis that the dehydrogenation and accompanying cyclisation reactions performed by this enzyme would require a metal center. Some evidence from an atomic absorption spectroscopy-based examination of the HPLC-purifed enzyme indicate that iron or copper, or possibly zinc, may serve as the metal center. To test the limits of the enzyme's activity, it was also tested against sumatrol, a compound not normally produced in this species that has been detected in Derris malaccensis and other species. Deguelin cyclase was able to accept this compound as a substrate.
4. deguelin => tephrosin (RXN-11207)
   no enzyme is linked to this step in the database
